VASP (vasodilator-stimulated phosphoprotein)
Signalling relations curated in SPIKE. Organism: Homo sapiens.

- Upstream: ZYX regulates (effect not stated) VASP. Extracted automatically from Kegg XML filespath:hsa04510
- Interacts with: PFN2 (IP) [PMID 16189514]; ZYX (IP) [PMID 16713569]; WAS (IP) [PMID 16189514]; VCL (IP) [PMID 16189514]; DMRTB1 (IP) [PMID 16189514, 16713569]; NSMAF (IP) [PMID 17599063]; NOL3 (IP) [PMID 16189514]; PLSCR1 (IP) [PMID 16189514, 16713569]; FYB1 [PMID 10747096]; PFN1 (IP) [PMID 16189514]; TES (IP) [PMID 16189514]; WWP2 (IP) [PMID 16189514, 16713569]; XPO6 (IP) [PMID 16189514]; TRIM9 (IP) [PMID 16189514]